# MntR regulon

Organism: Geobacillus kaustophilus HTA426
Source: RegPrecise 3
Regulator type: Transcription factor
Regulation mode: repressor (activator)
Size: 1 genes in 1 operons
Method: comparative genomics reconstruction; positions are relative to the first gene's start codon

Regulated operons:
- mntH. Site: AAAGTTTCCTTAATGCAAAATA at -53 (score 6.1). Genes: mntH (GK0583): Manganese transport protein MntH.

Biological process: Manganese homeostasis
Effector: Manganese ion, (Mn2+)
Regulator family: DtxR
Regulator locus tag: GK2416
Regulog: MntR - Bacillales
